esrrgb (ZFIN:ZDB-GENE-040616-4)
Organism: Danio rerio
Type: Gene Ontology causal activity model

Annotated activities:
- esrrgb acts causally upstream of or within otolith formation [mutant phenotype: PMID 24744145]
- esrrgb acts causally upstream of or within otic vesicle development [mutant phenotype: PMID 24744145]